Reaction: N-acetyl-beta-neuraminate + Keratan sulfate I, degradation product 4 = Keratan sulfate I, degradation product 3 + H2O
Not balanced or not checked.

The same reaction in each source database:
- BiGG: N-Acetylneuraminate + Keratan sulfate I, degradation product 4 = H2O H2O + Keratan sulfate I, degradation product 3

Names: Sialidase, lysosomal

Source identifiers: BiGG SIAASE2ly
MetaNetX MNXR104386
